# Dolichyl phosphate D-mannose + G00148 <=> Dolichyl phosphate + G00149
KEGG reaction R05922

## Equation
Dolichyl phosphate D-mannose + G00148 <=> Dolichyl phosphate + G00149

## Pathways
* Glycosylphosphatidylinositol (GPI)-anchor biosynthesis (map00563)
* Metabolic pathways (map01100)

## Modules
* GPI-anchor biosynthesis, core oligosaccharide (M00065)

## Enzymes
* (EC 2.4.1.-)

## Orthologs
* GPI mannosyltransferase 3 (PIGB, K05286): human PIGB; budding yeast GPI10; Arabidopsis AT5G14850
